N(4)-(alpha-D-Man-(1->2)-alpha-D-Man-(1->3)-[alpha-D-Man-(1->3)-[alpha-D-Man-(1->6)]-alpha-D-Man-(1->6)]-beta-D-Man-(1->4)-beta-D-GlcNAc-(1->4)-beta-D-GlcNAc)-L-asparaginyl-[protein] (N-glucan mannose isomer 6A1,2,3) (cpd42673) in ModelSEED biochemistry

Formed in:
- H2O + N(4)-(alpha-D-Man-(1->2)-alpha-D-Man-(1->3)-[alpha-D-Man-(1->3)-[alpha-D-Man-(1->6)]-alpha-D-Man-(1->2)-alpha-D-Man-(1->6)]-beta-D-Man-(1->4)-beta-D-GlcNAc-(1->4)-beta-D-GlcNAc)-L-asparaginyl-[protein] (N-glucan mannose isomer 7A1,2,3B1) <=> beta-D-Mannose + N(4)-(alpha-D-Man-(1->2)-alpha-D-Man-(1->3)-[alpha-D-Man-(1->3)-[alpha-D-Man-(1->6)]-alpha-D-Man-(1->6)]-beta-D-Man-(1->4)-beta-D-GlcNAc-(1->4)-beta-D-GlcNAc)-L-asparaginyl-[protein] (N-glucan mannose isomer 6A1,2,3) (rxn54014)
Consumed in:
- H2O + N(4)-(alpha-D-Man-(1->2)-alpha-D-Man-(1->3)-[alpha-D-Man-(1->3)-[alpha-D-Man-(1->6)]-alpha-D-Man-(1->6)]-beta-D-Man-(1->4)-beta-D-GlcNAc-(1->4)-beta-D-GlcNAc)-L-asparaginyl-[protein] (N-glucan mannose isomer 6A1,2,3) <=> beta-D-Mannose + N(4)-(alpha-D-Man-(1->3)-[alpha-D-Man-(1->3)-[alpha-D-Man-(1->6)]-alpha-D-Man-(1->6)]-beta-D-Man-(1->4)-beta-D-GlcNAc-(1->4)-beta-D-GlcNAc)-L-asparaginyl-[protein] (N-glucan mannose isomer 5A1,2) (rxn54015)